Automatic matches of the figure's words to Homo sapiens gene names (unchecked): MPI, GRB2, SRF, RAF1, FLNA, ATF2, TNF, TRADD, TRAF2, GCK, FAS, DAXX, MAX, TAB2, CD14, ECSIT, NLK

Caption: MAPK signaling pathway []
Paper: A systematic study of critical miRNAs on cells proliferation and apoptosis by the shortest path. Peng Xu, et al. BMC Bioinformatics. 2020;21:396. PMC7487489, Fig. 7
Pathway figure: MAPK signaling pathway
